Reaction catalysed:
- 2 Mn(2+) + O2 + 2 H2O = 2 MnO2 + 4 H(+)
Rhea reactions: 2 Mn(2+) + O2 + 2 H2O = 2 MnO2 + 4 H(+) (RHEA:52240)

This is EC 1.16.3.3, manganese oxidase.
Class: Oxidoreductases (EC 1.-.-.-) > Oxidizing metal ions (EC 1.16.-.-) > With oxygen as acceptor (EC 1.16.3.-)
Comments:
- The enzyme, which belongs to the multicopper oxidase family, is found in many bacterial strains.
- It oxidizes soluble Mn(II) to insoluble manganese oxides.
- Since the enzyme is localized to the outer surface of the cell, its activity usually results in encrustation of the cells by the oxides.
- The physiological function of bacterial Mn(II) oxidation remains unclear.
